2 reactions in ModelSEED biochemistry, ordered through shared intermediates.

1. rxn43976 | unnamed reaction | O-Acetyl-L-homoserine + 2-amino-1,3-propanediol <=> Acetate + H+ + (2S)-2-amino-4-[(2R)-2-amino-3-hydroxypropoxy]butanoate | EC 2.5.1.M12; dG'0 -7.2 +/- 0.7 kcal/mol (eQuilibrator)
2. rxn42918 | unnamed reaction | O2 + 2 H+ + 2 Reduced-ferredoxins + (2S)-2-amino-4-[(2R)-2-amino-3-hydroxypropoxy]butanoate <=> 2 H2O + 2 Oxidized-ferredoxins + (2S,3E)-2-amino-4-[(2R)-2-amino-3-hydroxypropoxy]but-3-enoate | EC 1.14.19.61

These steps belong to the MetaCyc pathway rhizobitoxine biosynthesis.
Classes: Secondary Metabolite Biosynthesis